MNXR194781: molybdenum cofactor guanylyltransferase

Reaction: GTP + MobA-M1-M2 = Enzyme-ligand complex
Not balanced or not checked.
Compounds:
- GTP (MNXM1103553; chebi:37565), C10H12N5O14P3, charge -4, SMILES NC1=NC2=C(N=CN2[C@@H]2O[C@H](COP(=O)([O-])OP(=O)([O-])OP(=O)([O-])[O-])[C@@H](O)[C@H]2O)C(=O)N1
- MobA-M1-M2 (MNXM1137198; sabiorkM:31438)
- Enzyme-ligand complex (MNXM162296; sabiorkM:29030)
EC numbers: 2.7.7.77 (molybdenum cofactor guanylyltransferase)

The same reaction in each source database:
- SABIO-RK 15321: GTP + MobA-M1-M2 = Enzyme-ligand complex
